jinqi jiantang
organism not stated, Comparative Toxicogenomics Database, MeSH C527173

Effects on cell and tissue processes:
- jinqi jiantang results in decreased alditol:NADP+ 1-oxidoreductase activity (PMID 25698248)
- jinqi jiantang results in decreased alpha-amylase activity (PMID 25698248)
- jinqi jiantang results in decreased alpha-glucosidase activity (PMID 25698248)
- Berberine inhibits the reaction [jinqi jiantang results in decreased lipase activity] (PMID 25698248)
- coptisine inhibits the reaction [jinqi jiantang results in decreased lipase activity] (PMID 25698248)
- epiberberine inhibits the reaction [jinqi jiantang results in decreased lipase activity] (PMID 25698248)
- isoquercitrin inhibits the reaction [jinqi jiantang results in decreased lipase activity] (PMID 25698248)
- jatrorrhizine inhibits the reaction [jinqi jiantang results in decreased lipase activity] (PMID 25698248)
- jinqi jiantang results in decreased lipase activity (PMID 25698248)
- Orlistat inhibits the reaction [jinqi jiantang results in decreased lipase activity] (PMID 25698248)
